An enzyme

[Reaction]
7,8-dihydroneopterin 3'-triphosphate = 7,8-dihydromonapterin 3'-triphosphate

[Reactions in KEGG]
7,8-Dihydroneopterin 3'-triphosphate <=> 7,8-Dihydromonapterin 3'-triphosphate (R11082)

[Substrates]
7,8-dihydroneopterin 3'-triphosphate

[Products]
7,8-dihydromonapterin 3'-triphosphate

[Pathways]
Folate biosynthesis (map00790)

This enzyme is dihydroneopterin triphosphate 2'-epimerase.
EC 5.1.99.7
Class: Isomerases > Racemases and epimerases > Acting on other compounds
Systematic name: 7,8-dihydroneopterin 3'-triphosphate 2'-epimerase
Also called: D-erythro-7,8-dihydroneopterin triphosphate epimerase; folX (gene name)

[Comment]
The enzyme, found in gammaproteobacteria, has almost no activity with 7,8-dihydroneopterin [2].

[Orthologs]
D-erythro-7,8-dihydroneopterin triphosphate epimerase (folX, K07589): E. coli folX

[History]
EC 5.1.99.7 created 2015

[References]
Ahn C et al. Purification, cloning, and functional expression of dihydroneopterin triphosphate 2'-epimerase from Escherichia coli. J Biol Chem 272:15323-8 (1997) PMID:9182560
Haussmann C et al. Biosynthesis of pteridines in Escherichia coli. Structural and mechanistic similarity of dihydroneopterin-triphosphate epimerase and dihydroneopterin aldolase. J Biol Chem 273:17418-24 (1998) PMID:9651328
